Calm1
Organism: Mus musculus
Protein name: Calmodulin-1

Ligands in cell-cell communication lists:
1. Mapt (Microtubule-associated protein tau): listed by NicheNet v1; predicted
2. Tnf (Tumor necrosis factor): listed by NicheNet v1; predicted